TNPO2-RAN-NXF1 complex

Organism: Homo sapiens

Subunits
Nuclear RNA export factor 1 (NXF1, UniProt Q9UBU9). Involved in the nuclear export of mRNA species bearing retroviral constitutive transport elements (CTE) and in the export of mRNA from the nucleus to the cytoplasm (TAP/NFX1 pathway). The NXF1-NXT1 heterodimer is involved in the export of HSP70 mRNA in conjunction with ALYREF/THOC4 and THOC5 components of the TREX complex. ALYREF/THOC4-bound mRNA is thought to be transferred to the NXF1-NXT1 heterodimer for export.
GTP-binding nuclear protein Ran (RAN, UniProt P62826). Enhances AR-mediated transactivation. Transactivation decreases as the poly-Gln length within AR increases
Transportin-2 (TNPO2, UniProt O14787). Probably functions in nuclear protein import as nuclear transport receptor. Serves as receptor for nuclear localization signals (NLS) in cargo substrates. Is thought to mediate docking of the importin/substrate complex to the nuclear pore complex (NPC) through binding to nucleoporin and the complex is subsequently translocated through the pore by an energy requiring, Ran-dependent mechanism. At the nucleoplasmic side of the NPC, Ran binds to the importin, the importin/substrate complex dissociates and importin is re-exported from the nucleus to the cytoplasm where GTP hydrolysis releases Ran. The directionality of nuclear import is thought to be conferred by an asymmetric distribution of the GTP- and GDP-bound forms of Ran between the cytoplasm and nucleus